Relations of Homo sapiens BGLAP in Comparative Toxicogenomics Database, through Pathway Commons
Gene-to-gene relations here were derived automatically, often by joining two papers through a shared chemical. They need not mean that one gene acts on the other.

BGLAP has its expression controlled by BMP2 [PMID 26054564]; CTNNB1 [PMID 26478571]; DKK1 [PMID 26478571, 30738844]; ESR1 [PMID 19347870]; ESR2 [PMID 19347870]; FST [PMID 23589129]; IL1B [PMID 22155307]; INHBA [PMID 23589129]; INS [PMID 25932594, 32473317]; MIR21 [PMID 34942272]; NOG [PMID 27188386]; PRKD2 [PMID 36740185]; VDR [PMID 12521655].
BGLAP has its state changed by ABCB1 [PMID 25728017, 31756223]; ABCG2 [PMID 31756223, 37660740]; ALAD [PMID 16341691, 19515364, 20510440, 30025905, 30081045, 31756223]; ALDH2 [PMID 28212632, 31756223]; BACH1 [PMID 31756223, 36096218]; CD247 [PMID 12898515, 17293108, 24792400]; CD28 [PMID 12898515, 17293108, 24792400]; CD3D [PMID 12898515, 17293108, 24792400]; CD3E [PMID 12898515, 17293108, 24792400]; CD3G [PMID 12898515, 17293108, 24792400]; CYP27B1 [PMID 12898515, 16494812, 17293108, 21542014, 26704532]; ESR1 [PMID 31689473, 31756223]; FGF23 [PMID 12898515, 15264182, 15917335, 16020653, 17293108]; GC [PMID 6894152, 12898515, 17293108]; GCLC [PMID 31756223]; GCLM [PMID 25728017, 31756223]; GSTT1 [PMID 25728017, 31756223]; HECTD4 [PMID 28212632, 31756223]; IL1B; MT1A [PMID 22995156, 31756223]; MT2A [PMID 20303360, 21328412, 22005883, 31756223]; MYL2 [PMID 28212632, 31756223]; PTH [PMID 12898515, 15891005, 17293108]; SLC11A2 [PMID 12388109, 22562489, 25483413, 28904291, 31756223]; SLC39A14 [PMID 28904291, 31756223].
BGLAP has its state changed by SLC39A8 [PMID 22345571, 26102734, 31756223, 34822840]; SLC47A1 [PMID 27871888, 31756223]; SLC47A2 [PMID 27871888, 31756223]; SLC4A7 [PMID 17687451, 31756223]; STIM1 [PMID 24953315, 31756223]; TNF [PMID 22345571, 31756223]; TRPC1 [PMID 24953315, 31756223]; TRPM7 [PMID 31756223, 32080757]; TRPV5 [PMID 23968883, 31756223]; TRPV6 [PMID 21146870, 23968883, 31756223]; VDR [PMID 19515364, 20692022, 23433214, 31756223].
BGLAP is affected by 17alpha-ethynylestradiol; 17beta-estradiol [PMID 16964405, 17689939, 19347870]; 17beta-hydroxy-17-methylestra-4,9,11-trien-3-one [PMID 19759027]; 2,3,7,8-tetrachlorodibenzodioxine [PMID 24680724, 30203000, 31887333]; 2,3-Diphosphoglycerate [PMID 16857255]; 2-(2-amino-3-methoxyphenyl)chromen-4-one [PMID 17689939, 21741227, 24102669, 26136938]; 3,3',5,5'-tetrabromobisphenol A [PMID 31326446]; 3-aminobenzamide [PMID 15670817]; 9-cis-retinoic acid [PMID 12898515, 16392701]; Boron [PMID 21625915]; Chitosamine [PMID 20458730]; Falecalcitriol [PMID 12016462]; Glucosamine [PMID 20458730]; Goserelin [PMID 25566615]; L-ascorbic acid [PMID 12510807, 17692823, 25932594, 32473317]; L-ascorbic acid 2-phosphate [PMID 23111315, 34562440, 34575692]; Nicotine [PMID 19436947]; Phenylamil [PMID 24102669]; Resveratrol [PMID 16267019, 16813520, 16964405, 17689939, 21713995, 21745208]; Rosiglitazone [PMID 25932594, 32473317]; U0126 [PMID 36740185, 37562720]; Vitamin D metabolite [PMID 20055894]; aluminium oxide [PMID 19464052]; ammonium chloride [PMID 23111315]; atorvastatin [PMID 17252541].
BGLAP is affected by aucubin [PMID 29408431]; bafilomycin A1 [PMID 23111315]; beclomethasone [PMID 7746775, 9232087, 9544892]; benzo[a]pyrene [PMID 27901495]; berberine [PMID 26478571]; bexarotene [PMID 25932594]; bis(2-chloroethyl) sulfide [PMID 33491125]; budesonide [PMID 9232087]; cadmium atom [PMID 20570719, 31756223]; calciol [PMID 17692823, 17996099]; calcitriol [PMID 10470102, 12016462, 12898515, 16267019, 16813520, 16889531 and 4 more]; calcium carbonate [PMID 2027271]; calcium dichloride [PMID 25824407]; cannabidiol [PMID 32656944]; chitosan [PMID 25246786]; chloroquine [PMID 23111315]; cobalt dichloride [PMID 26054564]; copper(II) sulfate [PMID 19549813]; cordycepin [PMID 34575692]; daidzein [PMID 19347870]; dexamethasone [PMID 12510807, 23111315, 25932594, 32473317, 34562440, 34575692]; dorsomorphin [PMID 23111315, 27188386]; ethylparaben [PMID 37690743]; fluticasone [PMID 11555383]; fulvestrant [PMID 17689939, 26362186].
BGLAP is affected by genistein [PMID 19347870]; glycerol 2-phosphate [PMID 17692823, 23111315, 25932594, 32473317, 34562440, 34575692]; hydrogen chloride [PMID 17183249]; hydrogen peroxide [PMID 25130202, 33491125]; ifosfamide [PMID 1525342]; isonicotinamide [PMID 16813520, 21745208]; lead(0) [PMID 31756223]; levonorgestrel; lithium chloride [PMID 30738844]; lithocholic acid [PMID 20055894]; magnesium atom [PMID 10397942]; melatonin [PMID 20738756]; menadione [PMID 19675304]; menaquinone [PMID 19675304, 20460758]; myricitrin [PMID 25130202]; naringin [PMID 18495116, 21741227]; norethisterone [PMID 8053399]; notoginsenoside R1 [PMID 26362186]; pamidronate [PMID 11683535]; paracetamol [PMID 29067470]; perfluorooctane-1-sulfonic acid [PMID 30738844]; perfluorooctanoic acid [PMID 33033332]; phorbol 13-acetate 12-myristate [PMID 37562720]; phosphatidic acid [PMID 16857255]; poly(ethylene) [PMID 10225790].
BGLAP is affected by pyrrolidine dithiocarbamate [PMID 34575692]; quercetin [PMID 14757127, 21632981, 24102669, 26053266, 26136938]; raloxifene hydrochloride [PMID 17823083]; rotenone [PMID 29955902]; rutin [PMID 34562440]; simvastatin [PMID 12914771, 14601315, 14973129, 15953866, 17252541, 19249597 and 5 more]; sirolimus [PMID 23111315]; sodium fluoride [PMID 26339601, 30259626, 34942272, 35218729]; sunitinib [PMID 31533062]; tamoxifen [PMID 19347870]; tributylstannane [PMID 25932594]; tubocurarine [PMID 19436947]; valproic acid [PMID 24383497, 25979313, 27188386]; vorinostat [PMID 27188386]; zoledronic acid [PMID 14751568].
BGLAP is in a complex with RXRB; VDR.